Inflammatory Pain: The Cellular Basis of Heat Hyperalgesia.
Inflammatory Pain: The Cellular Basis of Heat Hyperalgesia. Jiehong Huang, et al. Curr Neuropharmacol. 2006 Jul;4(3):197-206. PMC2430694, Fig. (2)

Inflammatory mediators and intracellular signalling pathways modulating TRPV1.NGF and other mediators activating tyrosine kinase-coupled receptors promote the insertion of TRPV1 into the membrane, from a pool located in subcellular vesicles, via a pathway in which PI3K plays an early role while the downstream tyrosine kinase Src activates trafficking to the membrane by phosphorylating Y199 in the N-terminal tail of TRPV1. These receptors also couple to a lesser extent to TRPV1 via PLCγ and PKCε. Seven-transmembrane G-protein coupled receptors activated by a range of inflammatory mediators, including bradykinin and ATP, activate PLCβ and consequently PKCε, which enhances the activity of TRPV1 in the surface membrane by phosphorylating S502 and S800. Prostaglandins PGE2 and PGI2 activate EP and IP receptors, which couple to PKA and PKCε. Glutamate (and probably other agonists such as bradykinin) appears to act at least in part via an indirect route in which the production of arachidonic acid (AA) leads to the synthesis of prostaglandins via the cyclo-oxygenase (COX) pathway and activation of prostaglandin receptors.

Automatic matches of the figure's words to Homo sapiens gene names (unchecked): TRPV1, NGF, IGF1
